Oxidative Phosphorylation in Escherichia coli str. K-12 substr. W3110
Subsystem of iY75_1357, a genome-scale metabolic model of Escherichia coli str. K-12 substr. W3110. It holds 50 reactions and 92 genes.

1. ATP synthase (four protons for one ATP) (periplasm) (ATPS4rpp), EC 3.6.3.14
   ADP [cytosol] + 4 H+ [periplasm] + Phosphate [cytosol] ⇌ ATP [cytosol] + H2O [cytosol] + 3 H+ [cytosol]
   Genes: ((Y7U_RS18370 and Y7U_RS18365 and Y7U_RS18360) and (atpC [Y7U_RS18395] and Y7U_RS18390 and Y7U_RS18385 and Y7U_RS18380 and Y7U_RS18375) and Y7U_RS18355) or ((Y7U_RS18370 and Y7U_RS18365 and Y7U_RS18360) and (atpC [Y7U_RS18395] and Y7U_RS18390 and Y7U_RS18385 and Y7U_RS18380 and Y7U_RS18375))

2. Formate dehydrogenase (quinone-8) (periplasm) (FDH4pp)
   Formate [periplasm] + 2 H+ [cytosol] + Ubiquinone-8 [cytosol] → CO2 [periplasm] + H+ [periplasm] + Ubiquinol-8 [cytosol]
   Genes: (Y7U_RS17590 and Y7U_RS17585 and Y7U_RS07745) or (Y7U_RS07745 and Y7U_RS07750 and Y7U_RS07755)

3. Glycerol-3-phosphate dehydrogenase (ubiquinone-8) (G3PD5)
   Glycerol 3-phosphate + Ubiquinone-8 → Dihydroxyacetone phosphate + Ubiquinol-8  (cytosol)
   Genes: (glpA [Y7U_RS11735] and Y7U_RS11740 and glpC [Y7U_RS11745]) or glpD [Y7U_RS20070]

4. Hydrogenase (ubiquinone-8: 2 protons) (periplasm) (HYD1pp)
   Hydrogen [cytosol] + 2 H+ [cytosol] + Ubiquinone-8 [cytosol] → 2 H+ [periplasm] + Ubiquinol-8 [cytosol]
   Genes: (Y7U_RS05050 and Y7U_RS05055 and Y7U_RS05060) or (Y7U_RS15535 and Y7U_RS15540 and Y7U_RS15545 and Y7U_RS15550) or (Y7U_RS14130 and Y7U_RS14135 and Y7U_RS12970 and hycD [Y7U_RS14145] and Y7U_RS14150 and Y7U_RS14155)

5. L-Lactate dehydrogenase (ubiquinone) (L_LACD2), EC 1.1.2.3
   L-Lactate + Ubiquinone-8 → Pyruvate + Ubiquinol-8  (cytosol)
   Genes: lldD [Y7U_RS19090] or (Y7U_RS01585 and Y7U_RS01590 and Y7U_RS01595)

6. Pyruvate oxidase (POX)
   H2O + Pyruvate + Ubiquinone-8 → Acetate + CO2 + Ubiquinol-8  (cytosol)
   Genes: Y7U_RS04525

7. Glucose dehydrogenase (ubiquinone-8 as acceptor) (periplasm) (GLCDpp)
   D-Glucose [periplasm] + H2O [periplasm] + Ubiquinone-8 [cytosol] → D-Gluconate [periplasm] + H+ [periplasm] + Ubiquinol-8 [cytosol]
   Genes: Y7U_RS00630 or Y7U_RS04350

8. D-lactate dehydrogenase (LDH_D2)
   D-Lactate + Ubiquinone-8 → Pyruvate + Ubiquinol-8  (cytosol)
   Genes: Y7U_RS11145

9. NADH dehydrogenase (ubiquinone-8 ) (NADH5)
   H+ + NADH + Ubiquinone-8 → NAD+ + Ubiquinol-8  (cytosol)
   Genes: Y7U_RS05785

10. NADH dehydrogenase (ubiquinone-8 & 3 protons) (periplasm) (NADH16pp), EC 1.6.5.3
   4 H+ [cytosol] + NADH [cytosol] + Ubiquinone-8 [cytosol] → 3 H+ [periplasm] + NAD+ [cytosol] + Ubiquinol-8 [cytosol]
   Genes: Y7U_RS11920 and Y7U_RS11925 and Y7U_RS11930 and Y7U_RS11935 and Y7U_RS11940 and Y7U_RS11945 and Y7U_RS11950 and Y7U_RS11955 and Y7U_RS11960 and Y7U_RS11965 and Y7U_RS11970 and Y7U_RS11975 and Y7U_RS11980

11. NADPH Quinone Reductase (Ubiquinone-8) (NADPHQR2)
   H+ + NADPH + Ubiquinone-8 → NADP+ + Ubiquinol-8  (cytosol)
   Genes: Y7U_RS15700

12. NAD transhydrogenase (NADTRHD), EC 1.6.1.3, 1.6.1.2, 1.6.1.1
   NAD+ + NADPH → NADH + NADP+  (cytosol)
   Genes: Y7U_RS17220 or (pntB [Y7U_RS08400] and pntA [Y7U_RS08405])

13. Polyphosphate kinase (PPK2)
   ATP + Diphosphate ⇌ ADP + Inorganic triphosphate  (cytosol)
   Genes: Y7U_RS13040

14. Polyphosphate kinase (PPK)
   ATP + Phosphate ⇌ ADP + Diphosphate  (cytosol)
   Genes: Y7U_RS13040

15. Nitrate reductase (Ubiquinol-8) (periplasm) (NO3R1pp)
   2 H+ [cytosol] + Nitrate [cytosol] + Ubiquinol-8 [cytosol] → H2O [cytosol] + 2 H+ [periplasm] + Nitrite [cytosol] + Ubiquinone-8 [cytosol]
   Genes: (narI [Y7U_RS07700] and Y7U_RS07705 and narH [Y7U_RS06405] and narZ [Y7U_RS06400]) or (narZ [Y7U_RS06400] and narH [Y7U_RS06405] and Y7U_RS06410 and narI [Y7U_RS06415])

16. Nitrite Reductase (NADH) (NTRIR2x), EC 1.7.1.4, 1.7.1.15
   5 H+ + 3 NADH + Nitrite → 2 H2O + 3 NAD+ + Ammonium  (cytosol)
   Genes: Y7U_RS20370 and nirD [Y7U_RS20365]

17. Quinol monooxygenase (Ubiquinol-8) (QMO2)
   2 O2 + Ubiquinol-8 → 2 H+ + 2 Superoxide anion + Ubiquinone-8  (cytosol)
   Genes: Y7U_RS15705

18. NAD(P) transhydrogenase (periplasm) (THD2pp), EC 1.6.1.1
   2 H+ [periplasm] + NADH [cytosol] + NADP+ [cytosol] → 2 H+ [cytosol] + NAD+ [cytosol] + NADPH [cytosol]
   Genes: pntB [Y7U_RS08400] and pntA [Y7U_RS08405]

19. Thioredoxin reductase (NADPH) (TRDR), EC 1.8.1.9, 1.6.4.5
   H+ + NADPH + Oxidized thioredoxin → NADP+ + Reduced thioredoxin  (cytosol)
   Genes: (trxA [Y7U_RS18160] and Y7U_RS04615) or (Y7U_RS04615 and Y7U_RS13480)

20. Succinate dehydrogenase (irreversible) (SUCDi)
   Ubiquinone-8 + Succinate → Fumarate + Ubiquinol-8  (cytosol)
   Genes: sdhC [Y7U_RS03745] and sdhD [Y7U_RS03750] and sdhA [Y7U_RS03755] and sdhB [Y7U_RS03760]

21. Gamma-butyrobetainyl-CoA: carnitine CoA transferase (CRNBTCT), EC 2.8.3.21
   Gamma-butyrobetainyl-CoA + L-Carnitine ⇌ L-Carnitinyl-CoA + Gamma-butyrobetaine  (cytosol)
   Genes: Y7U_RS00200

22. Crotonobetainyl-CoA: carnitine CoA transferase (CRNCBCT), EC 2.8.3.21
   L-Carnitine + Crotonobetainyl-CoA ⇌ L-Carnitinyl-CoA + Crotonobetaine  (cytosol)
   Genes: Y7U_RS00200

23. Carnityl-CoA dehydratse (CRNCDH), EC 4.2.1.149
   L-Carnitinyl-CoA ⇌ Crotonobetainyl-CoA + H2O  (cytosol)
   Genes: Y7U_RS00190

24. Carnitine-CoA racemase (CRNCAR), EC 5.1.1
   L-Carnitinyl-CoA ⇌ D-carnitinyl-CoA  (cytosol)
   Genes: Y7U_RS00190

25. Crotonobetaine-CoA Ligase (CTBTCAL2)
   ATP + CoA + Crotonobetaine → ADP + Crotonobetainyl-CoA + Phosphate  (cytosol)
   Genes: caiC [Y7U_RS00195]

26. D-Carnitine-CoA Ligase (CRNDCAL2)
   ATP + CoA + D-Carnitine → ADP + D-carnitinyl-CoA + Phosphate  (cytosol)
   Genes: caiC [Y7U_RS00195]

27. Carnitine-CoA Ligase (CRNCAL2)
   ATP + CoA + L-Carnitine → ADP + L-Carnitinyl-CoA + Phosphate  (cytosol)
   Genes: caiC [Y7U_RS00195]

28. Cytochrome oxidase bd (ubiquinol-8: 2 protons) (periplasm) (CYTBDpp)
   2 H+ [cytosol] + 0.5 O2 [cytosol] + Ubiquinol-8 [cytosol] → H2O [cytosol] + 2 H+ [periplasm] + Ubiquinone-8 [cytosol]
   Genes: (Y7U_RS05080 and Y7U_RS05085) or (Y7U_RS03810 and Y7U_RS03815)

29. Cytochrome oxidase bo3 (ubiquinol-8: 4 protons) (periplasm) (CYTBO3_4pp)
   4 H+ [cytosol] + 0.5 O2 [cytosol] + Ubiquinol-8 [cytosol] → H2O [cytosol] + 4 H+ [periplasm] + Ubiquinone-8 [cytosol]
   Genes: Y7U_RS02210 and Y7U_RS02215 and Y7U_RS02220 and Y7U_RS02225

30. Dimethyl sulfoxide reductase (Menaquinol 8) (DMSOR1)
   Dimethyl sulfoxide + Menaquinol 8 → Dimethyl sulfide + H2O + Menaquinone 8  (cytosol)
   Genes: Y7U_RS08320 and Y7U_RS08325 and Y7U_RS08330 and Y7U_RS08335

31. Formate Dehydrogenase (menaquinone-8) (periplasm) (FDH5pp)
   Formate [periplasm] + 2 H+ [cytosol] + Menaquinone 8 [cytosol] → CO2 [periplasm] + H+ [periplasm] + Menaquinol 8 [cytosol]
   Genes: (Y7U_RS07745 and Y7U_RS07750 and Y7U_RS07755) or (Y7U_RS17590 and Y7U_RS17585 and Y7U_RS07745)

32. Dimethyl sulfoxide reductase (Menaquinol 8) (periplasm) (DMSOR1pp)
   Dimethyl sulfoxide [periplasm] + Menaquinol 8 [cytosol] → Dimethyl sulfide [periplasm] + H2O [periplasm] + Menaquinone 8 [cytosol]
   Genes: Y7U_RS09830 and Y7U_RS09835

33. Glycerol-3-phosphate dehydrogenase (menaquinone-8) (G3PD6)
   Glycerol 3-phosphate + Menaquinone 8 → Dihydroxyacetone phosphate + Menaquinol 8  (cytosol)
   Genes: glpA [Y7U_RS11735] and Y7U_RS11740 and glpC [Y7U_RS11745]

34. Nitrate reductase (Menaquinol-8) (periplasm) (NO3R2pp)
   2 H+ [cytosol] + Menaquinol 8 [cytosol] + Nitrate [cytosol] → H2O [cytosol] + 2 H+ [periplasm] + Menaquinone 8 [cytosol] + Nitrite [cytosol]
   Genes: (narI [Y7U_RS07700] and Y7U_RS07705 and narH [Y7U_RS06405] and narZ [Y7U_RS06400]) or (narZ [Y7U_RS06400] and narH [Y7U_RS06405] and Y7U_RS06410 and narI [Y7U_RS06415])

35. Hydrogenase (menaquinone8: 2 protons) (periplasm) (HYD2pp)
   Hydrogen [cytosol] + 2 H+ [cytosol] + Menaquinone 8 [cytosol] → 2 H+ [periplasm] + Menaquinol 8 [cytosol]
   Genes: (Y7U_RS05050 and Y7U_RS05055 and Y7U_RS05060) or (Y7U_RS15535 and Y7U_RS15540 and Y7U_RS15545 and Y7U_RS15550)

36. Quinol monooxygenase (menaquinol 8) (QMO3)
   Menaquinol 8 + 2 O2 → 2 H+ + Menaquinone 8 + 2 Superoxide anion  (cytosol)
   Genes: Y7U_RS15705

37. L-Lactate dehydrogenase (menaquinone) (L_LACD3), EC 1.1.2.3
   L-Lactate + Menaquinone 8 → Menaquinol 8 + Pyruvate  (cytosol)
   Genes: lldD [Y7U_RS19090] or (Y7U_RS01585 and Y7U_RS01590 and Y7U_RS01595)

38. Trimethylamine N-oxide reductase (menaquinol 8) (periplasm) (TMAOR1pp)
   H+ [periplasm] + Menaquinol 8 [cytosol] + Trimethylamine N-oxide [periplasm] → H2O [periplasm] + Menaquinone 8 [cytosol] + Trimethylamine [periplasm]
   Genes: (Y7U_RS05185 and Y7U_RS05190) or (Y7U_RS09830 and Y7U_RS09835)

39. NADH dehydrogenase (menaquinone-8 & 0 protons) (NADH10)
   H+ + Menaquinone 8 + NADH → Menaquinol 8 + NAD+  (cytosol)
   Genes: Y7U_RS05785

40. Trimethylamine N-oxide reductase (menaquinol 8) (TMAOR1)
   H+ + Menaquinol 8 + Trimethylamine N-oxide → H2O + Menaquinone 8 + Trimethylamine  (cytosol)
   Genes: Y7U_RS08320 and Y7U_RS08325 and Y7U_RS08330 and Y7U_RS08335

41. NADH dehydrogenase (menaquinone-8 & 3 protons) (periplasm) (NADH17pp), EC 1.6.5.3
   4 H+ [cytosol] + Menaquinone 8 [cytosol] + NADH [cytosol] → 3 H+ [periplasm] + Menaquinol 8 [cytosol] + NAD+ [cytosol]
   Genes: Y7U_RS11920 and Y7U_RS11925 and Y7U_RS11930 and Y7U_RS11935 and Y7U_RS11940 and Y7U_RS11945 and Y7U_RS11950 and Y7U_RS11955 and Y7U_RS11960 and Y7U_RS11965 and Y7U_RS11970 and Y7U_RS11975 and Y7U_RS11980

42. Cytochrome oxidase bd (menaquinol-8: 2 protons) (periplasm) (CYTBD2pp)
   2 H+ [cytosol] + Menaquinol 8 [cytosol] + 0.5 O2 [cytosol] → H2O [cytosol] + 2 H+ [periplasm] + Menaquinone 8 [cytosol]
   Genes: Y7U_RS05080 and Y7U_RS05085

43. NADPH Quinone Reductase (Menaquinone-8) (NADPHQR3)
   H+ + Menaquinone 8 + NADPH → Menaquinol 8 + NADP+  (cytosol)
   Genes: Y7U_RS15700

44. Dimethyl sulfoxide reductase (Demethylmenaquinol 8) (periplasm) (DMSOR2pp)
   2-Demethylmenaquinol 8 [cytosol] + Dimethyl sulfoxide [periplasm] → 2-Demethylmenaquinone 8 [cytosol] + Dimethyl sulfide [periplasm] + H2O [periplasm]
   Genes: Y7U_RS09830 and Y7U_RS09835

45. Glycerol-3-phosphate dehydrogenase (demethylmenaquinone-8) (G3PD7), EC 1.1.99.5
   2-Demethylmenaquinone 8 + Glycerol 3-phosphate → 2-Demethylmenaquinol 8 + Dihydroxyacetone phosphate  (cytosol)
   Genes: glpA [Y7U_RS11735] and Y7U_RS11740 and glpC [Y7U_RS11745]

46. Trimethylamine N-oxide reductase (demethylmenaquinol 8) (periplasm) (TMAOR2pp)
   2-Demethylmenaquinol 8 [cytosol] + H+ [periplasm] + Trimethylamine N-oxide [periplasm] → 2-Demethylmenaquinone 8 [cytosol] + H2O [periplasm] + Trimethylamine [periplasm]
   Genes: (Y7U_RS05185 and Y7U_RS05190) or (Y7U_RS09830 and Y7U_RS09835)

47. NADH dehydrogenase (demethylmenaquinone-8 & 0 protons) (NADH9)
   2-Demethylmenaquinone 8 + H+ + NADH → 2-Demethylmenaquinol 8 + NAD+  (cytosol)
   Genes: Y7U_RS05785

48. NADPH Quinone Reductase (2-Demethylmenaquinone-8) (NADPHQR4)
   2-Demethylmenaquinone 8 + H+ + NADPH → 2-Demethylmenaquinol 8 + NADP+  (cytosol)
   Genes: Y7U_RS15700

49. Hydrogenase (Demethylmenaquinone-8: 2 protons) (periplasm) (HYD3pp), EC 1.18.99.1
   2-Demethylmenaquinone 8 [cytosol] + Hydrogen [cytosol] + 2 H+ [cytosol] → 2-Demethylmenaquinol 8 [cytosol] + 2 H+ [periplasm]
   Genes: (Y7U_RS05050 and Y7U_RS05055 and Y7U_RS05060) or (Y7U_RS15535 and Y7U_RS15540 and Y7U_RS15545 and Y7U_RS15550)

50. NADH dehydrogenase (demethylmenaquinone-8 & 3 protons) (periplasm) (NADH18pp), EC 1.6.5.3
   2-Demethylmenaquinone 8 [cytosol] + 4 H+ [cytosol] + NADH [cytosol] → 2-Demethylmenaquinol 8 [cytosol] + 3 H+ [periplasm] + NAD+ [cytosol]
   Genes: Y7U_RS11920 and Y7U_RS11925 and Y7U_RS11930 and Y7U_RS11935 and Y7U_RS11940 and Y7U_RS11945 and Y7U_RS11950 and Y7U_RS11955 and Y7U_RS11960 and Y7U_RS11965 and Y7U_RS11970 and Y7U_RS11975 and Y7U_RS11980

Genes: Y7U_RS18370, Y7U_RS18365, Y7U_RS18360, atpC, Y7U_RS18390, Y7U_RS18385, Y7U_RS18380, Y7U_RS18375, Y7U_RS18355, caiC, Y7U_RS08320, Y7U_RS08325, Y7U_RS08330, Y7U_RS08335, Y7U_RS09830, Y7U_RS09835, Y7U_RS17590, Y7U_RS17585, Y7U_RS07745, Y7U_RS07750, Y7U_RS07755, glpA, Y7U_RS11740, glpC, glpD, Y7U_RS05050, Y7U_RS05055, Y7U_RS05060, Y7U_RS15535, Y7U_RS15540, Y7U_RS15545, Y7U_RS15550, Y7U_RS14130, Y7U_RS14135, Y7U_RS12970, hycD, Y7U_RS14150, Y7U_RS14155, lldD, Y7U_RS01585, Y7U_RS01590, Y7U_RS01595, Y7U_RS00630, Y7U_RS04350, Y7U_RS11145, Y7U_RS05785, Y7U_RS11920, Y7U_RS11925, Y7U_RS11930, Y7U_RS11935, Y7U_RS11940, Y7U_RS11945, Y7U_RS11950, Y7U_RS11955, Y7U_RS11960, Y7U_RS11965, Y7U_RS11970, Y7U_RS11975, Y7U_RS11980, Y7U_RS15700, Y7U_RS20370, nirD, Y7U_RS17220, pntB, pntA, Y7U_RS04525, Y7U_RS13040, narI, Y7U_RS07705, narH, narZ, Y7U_RS06410, Y7U_RS15705, Y7U_RS05185, Y7U_RS05190, trxA, Y7U_RS04615, Y7U_RS13480, sdhC, sdhD, sdhA, sdhB, Y7U_RS00200, Y7U_RS00190, Y7U_RS05080, Y7U_RS05085, Y7U_RS03810, Y7U_RS03815, Y7U_RS02210, Y7U_RS02215, Y7U_RS02220, Y7U_RS02225